MNXR181221: alcohol dehydrogenase [NAD(P)+]

Reaction: NADH + Phellandral = (1S,6R)-isopiperitenol + NAD(+)
Not balanced or not checked.
Compounds:
- NADH (MNXM10; chebi:57945), C21H27N7O14P2, charge -2, SMILES NC(=O)C1=CN([C@@H]2O[C@H](COP(=O)([O-])OP(=O)([O-])OC[C@H]3O[C@@H](N4C=NC5=C4N=CN=C5N)[C@H](O)[C@@H]3O)[C@@H](O)[C@H]2O)C=CC1
- Phellandral (MNXM74856; chebi:167401), C10H16O, charge 0, SMILES CC(C)C1CC=C(C=O)CC1
- (1S,6R)-isopiperitenol (MNXM2038; chebi:15406), C10H16O, charge 0, SMILES C=C(C)[C@H]1CCC(C)=C[C@@H]1O
- NAD(+) (MNXM8; chebi:57540), C21H26N7O14P2, charge -1, SMILES NC(=O)C1=CC=C[N+]([C@@H]2O[C@H](COP(=O)([O-])OP(=O)([O-])OC[C@H]3O[C@@H](N4C=NC5=C4N=CN=C5N)[C@H](O)[C@@H]3O)[C@@H](O)[C@H]2O)=C1
EC numbers: 1.1.1.71 (alcohol dehydrogenase [NAD(P)(+)])

The same reaction in each source database:
- ModelSEED rxn35885 (alcohol dehydrogenase [NAD(P)+]; ALCOHOL-DEHYDROGENASE-NADP+-RXN.c.metaexp.CPD-12467_CPD-263_NAD_NADH; alcohol dehydrogenase [NAD(P)]; alcohol:NAD(P)+ oxidoreductase; aldehyde reductase (NADPH/NADH); retinal reductase): NAD + H+ + (-)-trans-Isopiperitenol = NADH + 4-isopropylcyclohexenecarbaldehyde
